L-threonine degradation via oxydo-reductase pathway in Shewanella oneidensis (strain ATCC 700550 / JCM 31522 / CIP 106686 / LMG 19005 / NCIMB 14063 / MR-1)

Class: Amino-acid degradation

Sub-pathway: glycine from L-threonine
Step 1 of 2: L-threonine 3-dehydrogenase, gene tdh (SO_4673), UniProt Q8E8J1, EC 1.1.1.103
  L-threonine + NAD(+) = (2S)-2-amino-3-oxobutanoate + NADH + H(+) [RHEA:13161]
  Cofactors: Zn(2+)
  Location: Cytoplasm
  Evidence for the pathway: by sequence model
